Curated chemical-gene interactions, Comparative Toxicogenomics Database
Organism: Homo sapiens

Effects on cell and tissue processes:
- [the compound co-treated with tazarotene] results in increased cell differentiation, in Breast, Cell Line, Tumor (PMID 11519864)
- [the compound co-treated with Tretinoin] results in increased cell differentiation, in Breast, Cell Line, Tumor (PMID 11519864)
- the compound results in increased cell differentiation, in Breast, Cell Line, Tumor (PMID 11519864)

Compound: Ro 23-7553 (MeSH C064183)
